Carindacillin sodium
KEGG compound C12712
Also called: Carbenicillin indanyl sodium

Properties:
Formula: C26H25N2O6S. Na
Exact mass: 516.1331
Mol weight: 516.54

Comment:
Same as: D01283

Cross-references:
CAS: 26605-69-6
PubChem: 583102
ChEBI: 31358
J-GLOBAL: J9.800K
